ZDB-PUB-170214-237
Organism: Danio rerio
Type: Gene Ontology causal activity model
Gene products: irf7, mir142a, tp53

Activities in causal order:
1. sequence-specific mRNA binding, enabled by mir142a [direct assay: PMID 27462426]
   input: tp53 [PMID 27462426]
   part of: miRNA-mediated post-transcriptional gene silencing (input tp53) [PMID 27462426]
   directly negatively regulates (-) step 2 (tp53 DNA-binding transcription factor activity) [genetic interaction, mutant phenotype: PMID 27462426]
2. DNA-binding transcription factor activity, enabled by tp53 [direct assay, evidence: GO_REF:0000043, PMID 25698579]
   part of: regulation of transcription by RNA polymerase II [PMID 27462426]
3. sequence-specific mRNA binding, enabled by mir142a [direct assay: PMID 27462426]
   input: irf7 [PMID 27462426]
   part of: miRNA-mediated post-transcriptional gene silencing (input irf7) [PMID 27462426]
   directly negatively regulates (-) step 4 (irf7 activity) [genetic interaction, mutant phenotype: PMID 27462426]
4. activity of irf7 [genetic interaction, mutant phenotype: PMID 27462426]
   is causally upstream of or within hemopoiesis [genetic interaction, mutant phenotype: PMID 27462426]
5. sequence-specific mRNA binding, enabled by mir142a [direct assay: PMID 27462426]
   input: tp53 [PMID 27462426]
   part of: miRNA-mediated post-transcriptional gene silencing (input tp53) [PMID 27462426]
   directly negatively regulates (-) step 6 (tp53 DNA-binding transcription factor activity) [genetic interaction, mutant phenotype: PMID 27462426]
6. DNA-binding transcription factor activity, enabled by tp53 [direct assay, evidence: GO_REF:0000043, PMID 25698579]
   part of: regulation of transcription by RNA polymerase II [PMID 27462426]
7. regulation of transcription by RNA polymerase II
   is causally upstream of step 8 (apoptotic process) [genetic interaction, mutant phenotype: PMID 27462426]
8. apoptotic process
   part of: hemopoiesis [PMID 27462426]
9. regulation of transcription by RNA polymerase II
   is causally upstream of step 10 (hematopoietic stem cell proliferation) [genetic interaction, mutant phenotype: PMID 27462426]
10. hematopoietic stem cell proliferation
   part of: hemopoiesis [PMID 27462426]